Quetiapine Fumarate
organism not stated, Comparative Toxicogenomics Database, MeSH D000069348

Interactions in context:
- CYP2D6 protein affects the metabolism of Quetiapine Fumarate (PMID 17632227)
- CYP3A4 protein affects the metabolism of Quetiapine Fumarate (PMID 17632227)
